tea aroma glycosidic precursor bioactivation (part 2 of 2)

Organisms with evidence: Camellia sinensis, Camellia sinensis
Source: PlantCyc 17.0

Reactions in order (part 2 of 2):
6. linalyl β-primeveroside + H2O => (RS)-linalool + primeverose (EC 3.2.1.149; RXN-13692)
   enzyme: β-primeverosidase (Assam) [Camellia sinensis], gene not recorded; evidence: PMID 12481100, 7546039. Note: The β-primeverosidase, an enzyme that catalyzes the hydrolysis of various alcohol-β-primoverosides releasing the respective tea aroma-forming alcoholic aglycon and 6-O-(β-D-xylopyranosyl)-β-D-glucopyranose in the process has been purified from fresh leaves of the black tea species Camellia sinensis var assamica (Assam tea). The Assam tea β-primeverosidase was shown to catalyze the same substrate spectrum as the β-primeverosidases characterized from green tea and oolong tea cultivars, e.g. cleavage of benzyl alcohol 6-O-β-D-xylopyranosyl-β-D-glucopyranoside, linalyl 6-O-β-D-xylopyranosyl-β-D-glucopyranoside and benzyl 6-O-β-D-apiofuranosyl-β-D-glucopyranoside. The β-primeverosidase isolated and characterized from the black tea cultivar assamica was very similar in molecular weight and biochemical properties to the β-primeverosidase of the green tea cultivar Yabukita and the β-primeverosidase of the oolong tea (Camellia sinensis var. sinensis cv. Shuixian) but all three β-primeverosidases show different peptide patterns after trypsin digestion indicating slight changes on the molecular level possibly due to posttranslational modifications. The β-primeverosidase of the black tea Camellia sinensis var assamica has been grouped into the family 1 glycosyl hydrolases but representing a new clade of specific diglucosides which almost exclusively cleave glucosidic bonds between disaccharide and aglycon but not intra-glycosidic bonds of the composing sugars. The β-primeverosidase was highly expressed in young leaves and stems which coincides with the distribution of alcoholic aroma precursors and β-primeverosidase activity observed in cultivar Yabukita and Assam tea plants.
   enzyme: β-primeverosidase (Yabukita) [Camellia sinensis], encoded by β-primeverosidase; evidence: PMID 12481100, 11826969, 18256510, 7546039. Note: The β-primeverosidase catalyzing the hydrolysis of various alcohol-β-primoverosides releasing the respective tea aroma-forming alcoholic aglycon and 6-O-(β-D-xylopyranosyl)-β-D-glucopyranose in the process has been partially purified from fresh leaves of the green tea cultivar Yabukita of Camellia sinensis var sinensis. Three diglucosidases with similar molecular weight and catalytic properties have been identified and represent probably isomers of the main diglucosidase, i.e. Gl-II which was characterized as β-primoverosidase. The further purified monomeric Gl-II β-primeverosidase was able to catalyze the cleavage of geranyl 6-O-β-D-xylopyranosyl-β-D-glucopyranoside, 2-phenylethyl 6-O-β-D-xylopyranosyl-β-D-glucopyranoside, linalyl 6-O-β-D-xylopyranosyl-β-D-glucopyranoside and benzyl alcohol 6-O-β-D-xylopyranosyl-β-D-glucopyranoside with a hydrolysis rate of 100%, 67.6%, 63% and 39.4%, respectively. The β-primeverosidase from cv. Yabukita was also shown to cleavage the glucosidic bond between benzyl alcohol and β-D-apiofuranosyl-(1->6)-D-glucose of the benzyl 6-O-β-D-apiofuranosyl-β-D-glucopyranoside molecule and between linalool and the disaccharide vicianose of linalyl 6-O-α-L-arabinopyranosyl- β-D-glucopyranoside. However, the latter was only hydrolyzed with a relative activity of 39% compared to linalyl 6-O-β-D-xylopyranosyl-β-D-glucopyranoside and other alcohol β-primeverosides and benzyl alcohol acuminoside. In all cases the β-primeverosidase did not further cleavage the corresponding liberated disaccharides. The cDNA of the β-primeverosidase of cv. Yabukita was finally isolated and heterogously expressed in E. coli. The best natural substrate for the native as well as the recombinant β-primeverosidase was 2-phenylethyl 6-O-β-D-xylopyranosyl-β-D-glucopyranoside. The substrate specificity of the β-primeverosidase for the disaccharide glycone moiety (subsite -2) was found to be due to the interaction of Thr271 and Thr415 with the C-6 of the glycone whereas the aglycone binding site is less important for substrate binding. This has been demonstrated for the alcohol diglucoside 2-phenethyl β-primeveroside and the alcohol monoglucoside 2-phenethyl β-glucopyranoside where the former was hydrolyzed to 100% and the latter not at all. Specific inhibitors also supported the strict diglucoside preference of the β-primeverosidase. Whereas β-glucosylamidine, a potent inhibitor of β-glucosidases did not affect β-primeverosidase activity at all, the respective β-primeverosylamidine compound turned out to be a very effective inhibitor. The β-primeverosidase from the Yabukita cultivar showed high similarity in terms of catalytic properties and molecular weight to the β-primeverosidases characterized from the oolong tea cultivar Shuixian and the black Assam tea cultivar and only varies slightly on the molecular level. The small differences were suggested to be a result of posttranslational modifications. The β-primeverosidase was shown to belong to the family 1 glycosyl hydrolases possessing the typical conserved sequence motifs of beta-glucosidases (acid-base catalyst, catalytic nucleophile center, substrate Glucosidic ring recognition). The β-primeverosidase was highly expressed in young leaves and stems which is consistent with the location of alcoholic aroma precursors and β-primeverosidase activity observed in cultivar Yabukita and Assam tea plants.
   enzyme: β-primeverosidase (Shuixian) [Camellia sinensis], gene not recorded; evidence: PMID 12481100. Note: The β-primeverosidase catalyzing the hydrolysis of various alcohol-β-primoverosides releasing the respective tea aroma-forming alcoholic aglycon and 6-O-(β-D-xylopyranosyl)-β-D-glucopyranose in the process has been partially purified from fresh leaves of the oolong tea cultivar Shuixian of Camellia sinensis var sinensis. The Shuixian β-primeverosidase was shown to catalyze the cleavage of geranyl 6-O-β-D-xylopyranosyl-β-D-glucopyranoside, linalyl 6-O-β-D-xylopyranosyl-β-D-glucopyranoside and eugenyl 6-O-β-D-xylopyranosyl-β-D-glucopyranoside, the latter compound being identified in the closely related species Camellia sasanqua. The β-primeverosidase isolated and characterized from the oolong cultivar Shuixian was very similar in molecular weight and biochemical properties to the β-primeverosidase of the green tea cultivar Yabukita and the β-primeverosidase of the black tea (Camellia sinensis var. assamica) but all three β-primeverosidases appear to be somewhat different on the molecular level which might be the result of posttranslational modifications. The β-primeverosidase of Camellia sinensis var sinensis cv. Shuixian belongs to the family 1 glycosyl hydrolases possessing the typical conserved sequence motifs of beta-glucosidases.
7. geranyl β-primeveroside + H2O => geraniol + primeverose (EC 3.2.1.149; RXN-13691)
   enzyme: β-primeverosidase (Yabukita) [Camellia sinensis], encoded by β-primeverosidase; evidence: PMID 12481100, 11826969, 18256510, 7546039. Note: The β-primeverosidase catalyzing the hydrolysis of various alcohol-β-primoverosides releasing the respective tea aroma-forming alcoholic aglycon and 6-O-(β-D-xylopyranosyl)-β-D-glucopyranose in the process has been partially purified from fresh leaves of the green tea cultivar Yabukita of Camellia sinensis var sinensis. Three diglucosidases with similar molecular weight and catalytic properties have been identified and represent probably isomers of the main diglucosidase, i.e. Gl-II which was characterized as β-primoverosidase. The further purified monomeric Gl-II β-primeverosidase was able to catalyze the cleavage of geranyl 6-O-β-D-xylopyranosyl-β-D-glucopyranoside, 2-phenylethyl 6-O-β-D-xylopyranosyl-β-D-glucopyranoside, linalyl 6-O-β-D-xylopyranosyl-β-D-glucopyranoside and benzyl alcohol 6-O-β-D-xylopyranosyl-β-D-glucopyranoside with a hydrolysis rate of 100%, 67.6%, 63% and 39.4%, respectively. The β-primeverosidase from cv. Yabukita was also shown to cleavage the glucosidic bond between benzyl alcohol and β-D-apiofuranosyl-(1->6)-D-glucose of the benzyl 6-O-β-D-apiofuranosyl-β-D-glucopyranoside molecule and between linalool and the disaccharide vicianose of linalyl 6-O-α-L-arabinopyranosyl- β-D-glucopyranoside. However, the latter was only hydrolyzed with a relative activity of 39% compared to linalyl 6-O-β-D-xylopyranosyl-β-D-glucopyranoside and other alcohol β-primeverosides and benzyl alcohol acuminoside. In all cases the β-primeverosidase did not further cleavage the corresponding liberated disaccharides. The cDNA of the β-primeverosidase of cv. Yabukita was finally isolated and heterogously expressed in E. coli. The best natural substrate for the native as well as the recombinant β-primeverosidase was 2-phenylethyl 6-O-β-D-xylopyranosyl-β-D-glucopyranoside. The substrate specificity of the β-primeverosidase for the disaccharide glycone moiety (subsite -2) was found to be due to the interaction of Thr271 and Thr415 with the C-6 of the glycone whereas the aglycone binding site is less important for substrate binding. This has been demonstrated for the alcohol diglucoside 2-phenethyl β-primeveroside and the alcohol monoglucoside 2-phenethyl β-glucopyranoside where the former was hydrolyzed to 100% and the latter not at all. Specific inhibitors also supported the strict diglucoside preference of the β-primeverosidase. Whereas β-glucosylamidine, a potent inhibitor of β-glucosidases did not affect β-primeverosidase activity at all, the respective β-primeverosylamidine compound turned out to be a very effective inhibitor. The β-primeverosidase from the Yabukita cultivar showed high similarity in terms of catalytic properties and molecular weight to the β-primeverosidases characterized from the oolong tea cultivar Shuixian and the black Assam tea cultivar and only varies slightly on the molecular level. The small differences were suggested to be a result of posttranslational modifications. The β-primeverosidase was shown to belong to the family 1 glycosyl hydrolases possessing the typical conserved sequence motifs of beta-glucosidases (acid-base catalyst, catalytic nucleophile center, substrate Glucosidic ring recognition). The β-primeverosidase was highly expressed in young leaves and stems which is consistent with the location of alcoholic aroma precursors and β-primeverosidase activity observed in cultivar Yabukita and Assam tea plants.
   enzyme: β-primeverosidase (Shuixian) [Camellia sinensis], gene not recorded; evidence: PMID 12481100. Note: The β-primeverosidase catalyzing the hydrolysis of various alcohol-β-primoverosides releasing the respective tea aroma-forming alcoholic aglycon and 6-O-(β-D-xylopyranosyl)-β-D-glucopyranose in the process has been partially purified from fresh leaves of the oolong tea cultivar Shuixian of Camellia sinensis var sinensis. The Shuixian β-primeverosidase was shown to catalyze the cleavage of geranyl 6-O-β-D-xylopyranosyl-β-D-glucopyranoside, linalyl 6-O-β-D-xylopyranosyl-β-D-glucopyranoside and eugenyl 6-O-β-D-xylopyranosyl-β-D-glucopyranoside, the latter compound being identified in the closely related species Camellia sasanqua. The β-primeverosidase isolated and characterized from the oolong cultivar Shuixian was very similar in molecular weight and biochemical properties to the β-primeverosidase of the green tea cultivar Yabukita and the β-primeverosidase of the black tea (Camellia sinensis var. assamica) but all three β-primeverosidases appear to be somewhat different on the molecular level which might be the result of posttranslational modifications. The β-primeverosidase of Camellia sinensis var sinensis cv. Shuixian belongs to the family 1 glycosyl hydrolases possessing the typical conserved sequence motifs of beta-glucosidases.

Genes (1): β-primeverosidase
